xanthurenate (Homo sapiens): relations recorded in Recon X
These relations were computed from reaction records, so a cited paper may support only one of the underlying steps.

xanthurenate is produced from 2-oxoglutarate(2-) [PMID 8908429, 10559215]; 3-hydroxy-L-kynurenine [PMID 8908429, 10559215]; 4-(2-amino-3-hydroxyphenyl)-2,4-dioxobutanoic acid [PMID 6027578, 18124509].
xanthurenate is used to produce 2-oxoglutarate(2-) [PMID 8908429, 10559215]; 3-hydroxy-L-kynurenine [PMID 8908429, 10559215]; 4-(2-amino-3-hydroxyphenyl)-2,4-dioxobutanoic acid [PMID 6027578, 18124509].
xanthurenate reacts with L-glutamate(1-) [PMID 8908429, 10559215].